p-tert-amylphenol
Xenopus laevis, Comparative Toxicogenomics Database, MeSH C019566

Interactions in context:
- p-tert-amylphenol inhibits the reaction [[6-fluorotestosterone co-treated with Norgestrel] binds to and results in increased activity of AR.L protein] (PMID 33049310)
- p-tert-amylphenol binds to and results in increased activity of ESR1.L protein (PMID 33049310)
- p-tert-amylphenol binds to and results in increased activity of ESR2.L protein (PMID 33049310)
